Phosphorylation of AXN and APC

Organism: Drosophila melanogaster
Source: Reactome R-DME-209155

Spatzle (SPZ) dimer binding leads to Toll (TL) receptor homodimerisation and activation.
PMID: 15473860, 15041171, 16520547

Part of: Assembly of the 'destruction complex'

Steps in order:

Step 1: Phosphorylation of AXN and APC by DCO
Equation: 2 ATP + AXN:APC:PP2A:CKIalpha:DCO:SGG => Phospho AXN:Phospho APC:PP2A:CKIalpha:DCO:SGG + 2 ADP
Compartment: cytosol
Enzyme or catalyst: AXN:APC:PP2A:CKIalpha:DCO:SGG, protein serine/threonine kinase activity (active unit: DCO) (EC 2.7.11.-)
Axin (AXN) and APC (APC/APC2) in the 'destruction complex' are primed for phosphorylation by the CKIepsilon orthologue DCO. Ser1505 in Human APC and Ser531 in Human Axin (equivalent to Ser621 in Mouse and Ser529 in Fly) are phosphorylated.
Where:
  AXN:APC:PP2A:CKIalpha:DCO:SGG = complex of SGG, APC, PP2A, DCO, AXN, CKIalpha
  APC = any of APC, APC2
  PP2A = complex of PP2A-29B, MTS, TWS
  Phospho AXN:Phospho APC:PP2A:CKIalpha:DCO:SGG = complex of SGG, PP2A, DCO, Phospho AXN, CKIalpha, Phospho APC
  Phospho AXN: with O-phospho-L-serine at 529
  Phospho APC = any of Phospho APC, Phospho APC2
  Phospho APC2: with phosphorylated residue
Follows, from another pathway: Formation of the 'destruction complex' (in Assembly of the 'destruction complex')
Followed by: step 2

Step 2: Phosphorylation of AXN and APC by SGG
Equation: 3 ATP + Phospho AXN:Phospho APC:PP2A:CKIalpha:DCO:SGG => Phospho (3 sites) AXN:Phospho (2 sites) APC:PP2A:CKIalpha:DCO:SGG + 3 ADP
Compartment: cytosol
Enzyme or catalyst: Phospho AXN:Phospho APC:PP2A:CKIalpha:DCO:SGG, protein serine/threonine kinase activity (active unit: SGG) (EC 2.7.11.-)
Additional phosphorylation of the scaffolding molecules, Axin (AXN) and APC (APC/APC2), is carried out by the GSK3beta kinase orthologue Shaggy (SGG) with Ser1501 (also a priming phosphorylation) in Human APC and Ser614 and Thr609 in Mouse Axin (equivalent to Ser522 and Thr517 respectively in Fly and Ser524 and Thr519 in Human).
Where:
  Phospho (3 sites) AXN:Phospho (2 sites) APC:PP2A:CKIalpha:DCO:SGG = complex of SGG, Phospho (3 sites) AXN, PP2A, DCO, CKIalpha, Phospho (2 sites) APC
  Phospho (3 sites) AXN: with O-phospho-L-serine at 529, O-phospho-L-threonine at 517, O-phospho-L-serine at 522
  Phospho (2 sites) APC = any of Phospho (2 sites) APC, Phospho (2 sites) APC2
  Phospho (2 sites) APC2: with 2 x phosphorylated residue
Followed by: step 3
Leads on, in another pathway, to: ARM binds to APC and AXN in the 'destruction complex' (in Assembly of the 'destruction complex')

Step 3: Further phosphorylation of APC by DCO
Equation: 3 ATP + Phospho (3 sites) AXN:Phospho (2 sites) APC:PP2A:CKIalpha:DCO:SGG => Phospho (3 sites) AXN:Phospho (5 sites) APC:PP2A:CKIalpha:DCO:SGG + 3 ADP
Compartment: cytosol
Enzyme or catalyst: Phospho (3 sites) AXN:Phospho (2 sites) APC:PP2A:CKIalpha:DCO:SGG, protein serine/threonine kinase activity (active unit: DCO) (EC 2.7.11.-)
Three Serine residues in APC (APC/APC2) are further phosphorylated by DCO. Ser1504, Ser1507 (priming), and Ser1510 in Human APC are further phosphorylated by CKIepsilon.
Where:
  Phospho (3 sites) AXN:Phospho (5 sites) APC:PP2A:CKIalpha:DCO:SGG = complex of SGG, Phospho (3 sites) AXN, Phospho (5 sites) APC, PP2A, DCO, CKIalpha
  Phospho (5 sites) APC = any of Phospho (5 sites) APC, Phospho (5 sites) APC2
  Phospho (5 sites) APC2: with 5 x phosphorylated residue
Followed by: step 4

Step 4: Further phosphorylation of APC by SGG
Equation: ATP + Phospho (3 sites) AXN:Phospho (5 sites) APC:PP2A:CKIalpha:DCO:SGG => Phospho (3 sites) AXN:Phospho (6 sites) APC:PP2A:CKIalpha:DCO:SGG + ADP
Compartment: cytosol
Enzyme or catalyst: Phospho (3 sites) AXN:Phospho (5 sites) APC:PP2A:CKIalpha:DCO:SGG, protein serine/threonine kinase activity (active unit: SGG) (EC 2.7.11.-)
A Serine in APC (APC/APC2) is further phosphorylated by Shaggy (SGG). Ser1503 in Human APC is phosphorylated by GSK3beta.
Where:
  Phospho (3 sites) AXN:Phospho (6 sites) APC:PP2A:CKIalpha:DCO:SGG = complex of SGG, Phospho (6 sites) APC, Phospho (3 sites) AXN, PP2A, DCO, CKIalpha
  Phospho (6 sites) APC = any of Phospho (6 sites) APC, Phospho (6 sites) APC2
  Phospho (6 sites) APC2: with 6 x phosphorylated residue
Leads on, in another pathway, to: ARM binds to APC and AXN in the 'destruction complex' (in Assembly of the 'destruction complex')

Members (9): Apc, Apc2, Axn, CkIalpha, Pp2A-29B, dco, mts, sgg, tws